One subsystem of iIT341, a genome-scale metabolic model of Helicobacter pylori 26695: 5 reactions and 3 genes.

- 2-Oxoglutarate + L-Phenylalanine <-> L-Glutamate + Phenylpyruvate in the cytosol. Phenylalanine transaminase (EC 2.6.1.57, 2.6.1.5, 2.6.1.9, 2.6.1.1), encoded by HP0672.
- NAD+ + Prephenate -> 3-(4-Hydroxyphenyl)pyruvate + CO2 + NADH in the cytosol. Prephenate dehydrogenase (EC 1.3.1.12), encoded by HP1380.
- H+ + Prephenate -> CO2 + H2O + Phenylpyruvate in the cytosol. Prephenate dehydratase (EC 4.2.1.91, 4.2.1.51), no gene assigned.
- N-(5-Phospho-D-ribosyl)anthranilate -> 1-(2-Carboxyphenylamino)-1-deoxy-D-ribulose 5-phosphate in the cytosol. Phosphoribosylanthranilate isomerase (irreversible) (EC 5.3.1.24), encoded by HP1279.
- 1-(2-Carboxyphenylamino)-1-deoxy-D-ribulose 5-phosphate + H+ -> C'-(3-Indolyl)-glycerol 3-phosphate + CO2 + H2O in the cytosol. Indole-3-glycerol-phosphate synthase (EC 4.1.1.48), encoded by HP1279.

Genes: HP1279, HP0672, HP1380

Subsystem: Tyr, Phe, Trp Biosynthesis